Protein: Grb10 (growth factor receptor bound protein 10)
Species: Mus musculus
Database: PhosphoSitePlus regulatory sites
Protein type: Adaptor/scaffold
UniProt: Q60760

Modified sites with a known effect (3):
- S455 phosphorylation: NAPMRSVsENSLVAM | domain BPS | function: molecular association, regulation | protein binding: 14-3-3 eta (induced) | PMID 15722337
- S501 phosphorylation: TRMNILSsQSPLHPS | function: molecular association, regulation; protein stabilization | process: cell growth, inhibited; transcription, induced; signaling pathway regulation | protein binding: INSR (disrupted); Raptor (induced) | note: reduced soft agar colony formation ; thermogenic and lipolytic gene expression induced | PMID 21659605; 24746805; 26000738
- S503 phosphorylation: MNILSSQsPLHPSTL | function: molecular association, regulation; protein stabilization | process: cell growth, inhibited; transcription, induced; signaling pathway regulation | protein binding: INSR (disrupted); Raptor (induced) | note: reduced soft agar colony formation ; thermogenic and lipolytic gene expression induced | PMID 21659605; 24746805; 26000738
